Organisms with evidence: Arabidopsis thaliana, Chlamydomonas reinhardtii
Source: MetaCyc

Steps:
1. chlorophyll a + H2O => H+ + chlorophyllide a + phytol (EC 3.1.1.14)
   enzyme: chlorophyllase [Arabidopsis thaliana], encoded by CLH2 (At5g43860); located in chloroplast
   enzyme: chlorophyllase [Arabidopsis thaliana], encoded by CLH1 (At1g19670)
2. chlorophyllide a + 2 H+ => pheophorbide a + Mg2+ (EC 4.99.1.10)
   enzyme: magnesium dechelatase [Arabidopsis thaliana], encoded by SGRL (At1g44000)
3. pheophorbide a => pyropheophorbide a
   enzyme: pheophorbide demethoxycarbonylase, gene not recorded; inhibited by N-ethylmaleimide
   enzyme: pheophorbide demethoxycarbonylase [Chlamydomonas reinhardtii], encoded by PDC

Genes (4): CLH2, CLH1, SGRL, PDC

Pathway name: chlorophyll a degradation III

Identifier: PWY-7164
Pathway class: Chlorophyll a Degradation
Linked pathways: chlorophyll a -> chlorophyll a biosynthesis I
Expected taxonomic range: Chlorophyta
